heme a synthase
KEGG ortholog K02259
Symbol: COX15, ctaA
EC: 1.17.99.9

Reactions catalysed:
  Heme O + H2O + 2 Acceptor <=> Heme A + 2 Reduced acceptor (R07412)

Pathways:
  Oxidative phosphorylation (map00190)
  Porphyrin metabolism (map00860)
  Metabolic pathways (map01100)
  Biosynthesis of secondary metabolites (map01110)
  Biosynthesis of cofactors (map01240)
  Two-component system (map02020)
  Thermogenesis (map04714)

Modules:
  Cytochrome c oxidase (M00154)

Diseases:
  Fatal infantile cardioencephalomyopathy (H01200)
  Cytochrome c oxidase (COX) deficiency (H01368)

Functional classification:
  KEGG Orthology (KO) > Brite Hierarchies > Protein families: genetic information processing > Mitochondrial biogenesis
  Enzymes > 1. Oxidoreductases > 1.17  Acting on CH or CH2 groups > 1.17.99  With unknown physiological acceptors > 1.17.99.9  heme a synthase
  Mitochondrial biogenesis > Mitochondrial quality control factors > Mitochondrial respiratory chain complex assembly factors > Complex-IV assembly factors

Genes in model organisms:
  Homo sapiens (human): COX15
  Mus musculus (house mouse): Cox15
  Drosophila melanogaster (fruit fly): CG3803
  Caenorhabditis elegans (nematode): cox-15
  Saccharomyces cerevisiae (budding yeast): COX15
  Arabidopsis thaliana (thale cress): COX15
  Bacillus subtilis subsp. subtilis 168: ctaA
  Rattus norvegicus (rat): Cox15
  Danio rerio (zebrafish): cox15
  Schizosaccharomyces pombe (fission yeast): etp1
  Oryza sativa japonica (Japanese rice): 4345926
  Mycobacterium tuberculosis H37Rv: Rv1456c
  Pseudomonas aeruginosa PAO1: PA0112
  Synechocystis sp. PCC 6803: sll1898

Cross-references:
  COG: COG1612
  TC: 3.D.4.4

References:
  Antonicka H et al. Mutations in COX15 produce a defect in the mitochondrial heme biosynthetic pathway, causing early-onset fatal hypertrophic cardiomyopathy. Am J Hum Genet 72:101-14 (2003) doi:10.1086/345489
  Niwa S et al. Crystal structure of heme A synthase from Bacillus subtilis. Proc Natl Acad Sci U S A 115:11953-11957 (2018) doi:10.1073/pnas.1813346115
